Kinetic measurements of one enzymatic reaction
Bifidobacterium bifidum: aspartate racemase (EC 5.1.1.13), mar (Q5NU23). Source: Molecular identification of monomeric aspartate racemase from Bifidobacterium bifidum (PMID 15606767).
  forward direction; rate law Michaelis-Menten; pH 7, 30 °C; Vmax/Km(L-Aspartate) 0.004139 l g^-1 s^-1, concentration(L-Aspartate) 0 to 0.05 M, Km(L-Aspartate) 0.0134 M, Keq 0.974, Vmax 5.556e-05 mol s^-1 g^-1
  reverse direction; rate law Michaelis-Menten; pH 7, 30 °C; Vmax 4e-06 mol s^-1 g^-1, Km(D-Aspartate) 0.00094 M, Vmax/Km(D-Aspartate) 0.00425 l g^-1 s^-1, Keq 0.974
Enterococcus hirae: aspartate racemase (EC 5.1.1.13). Source: Partial purification and characterization of an aspartate racemase from Streptococcus faecalis (PMID 4626916).
  forward direction; rate law Michaelis-Menten; pH 7.5, 37 °C; Vmax 4.667e-05 mol s^-1 g^-1, concentration(L-Aspartate) 0 to 0.1 M, Km(L-Aspartate) 0.025 M
Pyrococcus horikoshii: aspartate racemase (EC 5.1.1.13), PH0670 (O58403). Source: Roles of conserved basic amino acid residues and activation mechanism of the hyperthermophilic aspartate racemase at high temperature (PMID 16705641).
  forward direction; recombinant; pH 8, 70 °C; Km(L-Aspartate) 0.00013 M, kcat 316.7 s^-1, kcat/Km(L-Aspartate) 2.5e+06 M^-1 s^-1
  forward direction
  reverse direction; recombinant; pH 8, 70 °C; kcat/Km(D-Aspartate) 1.4e+06 M^-1 s^-1, kcat 433.3 s^-1, Km(D-Aspartate) 0.00031 M
  reverse direction
Pyrococcus horikoshii: aspartate racemase (EC 5.1.1.13), PH0670 (O58403). Source: Structure of aspartate racemase complexed with a dual substrate analogue, citric acid, and implications for the reaction mechanism (PMID 17847084).
  forward direction; inhibited by Citrate; rate law Competitive inhibition; recombinant; pH 8, 70 °C; Ki(Citrate) 0.0074 M, Km(L-Aspartate) 0.0007 M, concentration(Citrate) 0.001 to 0.01 M, concentration(L-Aspartate) 0 to 0.005 M

Reaction: L-Aspartate <-> D-Aspartate (SABIO-RK)